Ortholog: indole-3-acetate monooxygenase
KEGG ortholog K22027
Symbol: iacA
EC: 1.14.13.235

## Functional classification
  KEGG Orthology (KO) > Not Included in Pathway or Brite > Unclassified: metabolism > Enzymes with EC numbers
  Enzymes > 1. Oxidoreductases > 1.14  Acting on paired donors, with incorporation or reduction of molecular oxygen > 1.14.13  With NADH or NADPH as one donor, and incorporation of one atom of oxygen into the other donor > 1.14.13.235  indole-3-acetate monooxygenase

## Genes in model organisms
  Mycobacterium tuberculosis H37Rv: Rv3094c

## Cross-references
  COG: COG1960

## References
  Leveau JH and Lindow SE. Utilization of the plant hormone indole-3-acetic acid for growth by Pseudomonas putida strain 1290. Appl Environ Microbiol 71:2365-71 (2005) doi:10.1128/AEM.71.5.2365-2371.2005
  Scott JC et al. Functional characterization of the bacterial iac genes for degradation of the plant hormone indole-3-acetic acid. J Chem Ecol 39:942-51 (2013) doi:10.1007/s10886-013-0324-x
